Regulon: S15 regulon
Organism: Corynebacterium urealyticum DSM 7109
Source: RegPrecise 3
Regulator type: RNA regulatory element
Size: 1 genes in 1 operons
Method: comparative genomics reconstruction; positions are relative to the first gene's start codon
Biological process: Ribosome biogenesis
Regulator family: RF00114
Regulog: S15 - Corynebacteriaceae

Regulated operons:
Operon rpsO
  Element: GGGCAGTCTTTAAGA... at -51 (score 14.8)
  rpsO (cur_0858): 30S ribosomal protein S15
